Pathway figure: Nutrient Signaling to mTOR and Cell Growth
Paper: Nutrient Signaling to mTOR and Cell Growth. Jenna L. Jewell, et al. Trends Biochem Sci. ;38(5):233-242. PMC3634910, F2
Candidate Homo sapiens genes, from OCR of the figure and alias matching: TSC2, TBC1D7, TSC1, RHEB, MTOR
Candidate Mus musculus genes, from OCR of the figure and alias matching: Tsc2, Tbc1d7, Tsc1, Rheb, Mtor

Caption: AMP-activated protein kinase (AMPK) acts as a metabolic checkpoint under nutrient starvation conditions, translating signals to mTORC1 through direct phosphorylation of tuberous sclerosis complex 2 (TSC2) and Raptor and inhibiting cell growth. The phosphorylation of AMPK at threonine 172 by liver kinase B1 (LKB1) in the activation loop is essential for AMPK activation. LKB1 is in a complex with STRAD and MO25. AMPK phosphorylates and activates TSC1/2 by phosphorylating TSC2, which inhibits mTORC1. AMPK also phosphorylates regulatory-associated protein of mTOR (Raptor) in a parallel pathway on sites that induce Raptor-14-3-3 binding and inhibition of mTORC1. RTK denotes receptor tyrosine kinase. P represents phosphorylation.
